Binding of SARS-CoV-2 to ACE2 receptor leading to acute respiratory distress associated mortality
Adverse outcome pathway 320, AOP-Wiki. Short name: SARS-CoV-2 leads to acute respiratory distress
OECD status: Under Development

Abstract:
Inhalation of substances, including viral particles, the RNA virus capsid (S) glycoprotein binds the cellular receptor angiotensin-converting enzyme 2 (ACE2) and mediates fusion of the viral and cellular membranes through a pre- to postfusion conformation transition. The S protein is cleaved into S1 and S2 units by a human cell-derived protease (proteolytic enzyme) that is assumed to be Furin.S1 units then bind to its receptor, ACE2. The other fragment, S2, is cleaved by TMPRSS2, a human cell surface serine protease, resulting in cell membrane fusion. The S protein binds the catalytic domain of ACE2 with high affinities likewise, COVID-19 shares 79.6% homology of SARS-CoV and 96% identical at the whole-genome level to a bat coronavirus. The binding of the coronavirus S protein to ACE2 triggers a conformational change in the S protein of the coronavirus, allowing for proteolytic digestion by host cell proteases called TMPRSS2. The AOP reports the S glycoprotein of viral capsid in complex with its host cell receptor ACE2 resulted in acute respiratory distress associated with mortality by cytokine storms and enhanced inflammation in pulmonary tissue. S-glycoprotein of the virus uses ACE2 to get into cells that are found on the surface of epithelial cells in Kidney, Heart, Liver and Lung. However, there is an unexplored relationship for ACE2 levels between fibrotic hypersensitivity and Renin-Angiotensin Pathway which caused acute respiratory distress associated with mortality.

Events in order:
1. Molecular initiating event: Binding to ACE2 [molecular level]
2. Key event: SARS-CoV-2 cell entry [cellular level]
3. Key event: Interferon-I antiviral response, antagonized by SARS-CoV-2 [cellular level]
4. Key event: Increased SARS-CoV-2 production [cellular level]
5. Key event: Toll Like Receptor (TLR) Dysregulation [molecular level]
6. Key event: Increased, secretion of proinflammatory mediators [cellular level]
7. Key event: Increased inflammatory immune responses [tissue level]
8. Key event: Increase, the risk of acute respiratory failure [organ level]
9. Adverse outcome: Increased Mortality [population level]

Causal links:
- Binding to ACE2 leads to SARS-CoV-2 cell entry (adjacent, evidence high, quantitative understanding high)
- SARS-CoV-2 cell entry leads to Interferon-I antiviral response, antagonized by SARS-CoV-2 (adjacent, evidence high)
- Interferon-I antiviral response, antagonized by SARS-CoV-2 leads to Increased SARS-CoV-2 production (adjacent, evidence high)
- Increased SARS-CoV-2 production leads to Toll Like Receptor (TLR) Dysregulation (adjacent, evidence moderate)
- Toll Like Receptor (TLR) Dysregulation leads to Increased, secretion of proinflammatory mediators (adjacent, evidence high)
- Increased, secretion of proinflammatory mediators leads to Increased inflammatory immune responses (adjacent, evidence high, quantitative understanding low)
- Increased inflammatory immune responses leads to Increase, the risk of acute respiratory failure (adjacent, evidence moderate, quantitative understanding low)
- Increase, the risk of acute respiratory failure leads to Increased Mortality (adjacent, evidence moderate)

Prototypical stressors: SARS-CoV; HCoV-NL63; Sars-CoV-2

Taxa (evidence): Homo sapiens (moderate)
Life stages: Conception to < Fetal (high)
Sex: Mixed (high)

Background:
The ACE2 gene encodes the angiotensin-converting enzyme-2, which has been proved to be the receptor for both the SARS-coronavirus (SARS-CoV) and the human respiratory coronavirus. ACE2 is a key component of blood pressure regulation in the renin-angiotensin system. Angiotensin (Ang) converting enzyme 2 (ACE2) is a homolog of ACE. ACE2 negatively regulates the renin-angiotensin system (RAS) by converting Ang II to Ang-(1-7) and AngI to Ang(1-9). The higher levels of receptor expression achieved by the expression of recombinant ACE2 could be relevant for cell-cell fusion. The underlying mechanisms remain to be elucidated and could play a role in the entry of the cell-free virus into cells and finally increase the acute respiratory distress associated with mortality.

Evidence for chemical initiation (Binding to ACE2):
Receptor recognition is an essential determinant of molecular level in this AOP. ACE2 was reported as an entry receptor for SARS-CoV-2. The viral entry process is mediated by the envelope-embedded surface-located spike (S) glycoprotein. Jun Lan and Walls, A.C et al (Nature 581, 215–220; Cell 180, 281–292) demonstrated a critical initial step of infection at the molecular level from the interaction of ACE2 and S protein. ACE2 has shown that receptor binding affinity to S protein is nM range. To elucidate the interaction between the SARS-CoV-2 RBD and ACE2 at a higher resolution, they also determined the structure of the SARS-CoV-2 RBD–ACE2 complex using X-ray crystallography. The expression and distribution of the ACE2 in human body may indicate the potential infection of SARS-CoV-2. Through the developed single-cell RNA sequencing (scRNA-Seq) technique and single-cell transcriptomes based on the public database, researchers analyzed the ACE2 RNA expression profile at single-cell resolution. High ACE2 expression was identified in type II alveolar cells (Zou, X. et al. Front. Med.2020)
SARS-CoV-2 belongs to the Coronaviridae family, which includes evolutionary related enveloped (+) strand RNA viruses of vertebrates, such as seasonal common coronaviruses, SARS-CoV and CoV-NL63, SARS-CoV (Kim Young Jun et al)
Human viruses strains | Genus | Major cell receptor | First report | Animal reservoir | Intermediate host | Pathology | Diagnostic test | Evidence
HCoV-NL63 | Alphacoronavirus | ACE2 | 2004 | Bat | Unknown | Mild respiratory tract illness | RT-PCR, IF, ELISA, WB | Strong
SARS-CoV | Betacoronavirus | ACE2 | 2003 | Bat | Pangolin | Severe acute respiratory syndrome | RT-PCR, IF, ELISA, WB | Strong
SARS-CoV-2 | Betacoronavirus | ACE2 | 2020 | Bat | Pangolin | Severe acute respiratory syndrome | RT-PCR, IF, ELISA, WB | Strong

Regulatory relevance (Increased Mortality):
Increased mortality is one of the most common regulatory assessment endpoints, along with reduced growth and reduced reproduction.

Known modulating factors:
Modulating Factor (MF) | Influence or Outcome | KER(s) involved
| |

Potential applications:
This AOP not only contributes new tools to study entry of the viral particles or Inhalation of stressors into cells and localize its receptor-binding domain of ACE2 but also could serve in the development of novel vaccine immunogens against TMPRSS2 proteases which may inhibit cell entry of COVID-19.

References:
- Kuba K, Imai Y, Rao S, Gao H, Guo F, Guan B, Huan Y, Yang P, Zhang Y, Deng W, Bao L, Zhang B, Liu G, Wang Z, Chappell M, Liu Y, Zheng D, Leibbrandt A, Wada T, Slutsky AS, Liu D, Qin C, Jiang C, Penninger JM (Aug 2005). "A crucial role of angiotensin converting enzyme 2 (ACE2) in SARS coronavirus-induced lung injury". Nature Medicine. 11 (8): 875–9. doi:10.1038/nm1267. PMID 16007097.
- "What are the official names of the disease and the virus that causes it?". Q&A on coronaviruses. World Health Organization. Retrieved 22 February 2020.
- Zhou P, Yang X (2020-02-03). "A Pneumonia Outbreak Associated With a New Coronavirus of Probable Bat Origin". Nature. doi:10.1038/s41586-020-2012-7. PMID 32015507.
- Xintian, Xu; Chen, Ping (2020). "Evolution of the novel coronavirus from the ongoing Wuhan outbreak and modeling of its spike protein for risk of human transmission". Science China Life Sciences. doi:10.1007/s11427-020-1637-5. PMID 32009228.
- Understanding COVID-19 through adverse outcome pathways – 2nd CIAO AOP Design Workshop doi.org/10.14573/altex.2102221
- Lewis, Ricki. "COVID-19 Vaccine Will Close in on the Spikes". DNA Science Blog. Public Library of Science. Retrieved 22 February 2020.
- Walls, Alexandra; et al. (2020). "Structure, function and antigenicity of the SARS-CoV-2 spike glycoprotein". bioRxiv. bioRxiv. doi:10.1101/2020.02.19.956581. Retrieved 22 February 2020.
- He L,et al (2006).Expression of elevated levels of pro-inflammatory cytokines in SARS-CoV-infected ACE2+ cells in SARS patients: relation to the acute lung injury and pathogenesis of SARS.J Pathol. 2006 Nov;210(3):288-97.​
- Daniel Wrapp, Nianshuang Wang, Kizzmekia S. Corbett , Jory A. Goldsmith, Ching-Lin Hsieh , Olubukola Abiona , Barney S. Graham , Jason S. McLellan Cryo-EM structure of the 2019-nCoV spike in the prefusion conformation Wrapp et al., Science 367, 1260–1263 (2020)
- Hamming I, Timens W, Bulthuis ML, Lely AT, Navis G, van Goor H Tissue distribution of ACE2 protein, the functional receptor for SARS coronavirus. A first step in understanding SARS pathogenesis J Pathol. 2004 Jun;203(2):631-7
- Xie Xudong et al.Age- and gender-related difference of ACE2 expression in rat lung Life Sciences Volume 78, Issue 19, 4 April 2006, Pages 2166-2171
- Kim Y et al. Advanced Adverse Outcome Pathways Potentially Bridging the Pathogenesis of COVID-19, 2021, doi: 10.20944/preprints202101.0065.v1
- Penny Nymark et al. Systematic Organization of COVID-19 Data Supported by the Adverse Outcome Pathway Framework, 2021,doi: 10.20944/preprints202101.0573.v1
- Mathieu Vinke, A putative AOP for pneumonia related to COVID-19, 2020, Archives of Toxicology 94(9)
- Sally A, Mayasich et al. In Silico Analysis of Cross-Species Sequence Variability in Host Interferon Antiviral Pathway Proteins and SARS-CoV-2 Susceptibility